Kinetic measurements of one enzymatic reaction
Homo sapiens: pyrroline-5-carboxylate reductase (EC 1.5.1.2).
  - forward direction; rate law Michaelis-Menten; recombinant; pH 9, 25 °C; concentration(NAD+) 0.0001 to 0.008 M, Km(NAD+) 0.000151 ± 2.3e-05 M, concentration(unknown compound) 0.0005 M, kcat 55 s^-1, concentration(Thioproline) 0.001 M
Homo sapiens: pyrroline-5-carboxylate reductase (EC 1.5.1.2), PYCR1 (P32322). Source: Crystal structure of human pyrroline-5-carboxylate reductase (PMID 16730026).
  - forward direction; tissue hepatoma cell
  values for wildtype isoenzyme PYCR1, pH 9.0, 25.0 °C: Km(NAD+) 0.000151 M, kcat(NAD+) 55 s^-1
  values for mutant isoenzyme PYCR1 E221A, pH 9.0, 25.0 °C: Km(NAD+) 0.000235 M, kcat(NAD+) 13 s^-1

Reaction: NAD+ + Thioproline <-> NADH + H+ + 1-Thiopyrroline-5-carboxylate (SABIO-RK)
MetaNetX Reaction: MNXR130113